Regulon: TyrR regulon
Organism: Mannheimia succiniciproducens MBEL55E
Source: RegPrecise 3
Regulator type: Transcription factor
Regulation mode: activator (repressor)
Size: 4 genes in 3 operons
Method: comparative genomics reconstruction; positions are relative to the first gene's start codon
Biological process: Aromatic amino acid metabolism
Effector: Tyrosine; Phenylalanine
Regulator family: TyrR
Regulator locus tag: MS0762
Regulog: TyrR - Pasteurellales

Regulated operons:
- tyrP. Site: CCGTAAAAAAATAATTACAT at -40 (score 5.5). Genes: tyrP (MS0977): Tyrosine-specific transport protein.
- aroF-tyrA. Site: ATGTACATATAAATTTACAT at -47 (score 5.8). Genes: aroF (MS1104): 2-keto-3-deoxy-D-arabino-heptulosonate-7-phosphate synthase (EC 2.5.1.54); tyrA (MS1102): Chorismate mutase I (EC 5.4.99.5) / Cyclohexadienyl dehydrogenase (EC 1.3.1.12)(EC 1.3.1.43).
- tyrR. Site: ATGTAAATAAAAGTTGCCAT at -30 (score 5.8). Genes: tyrR (MS0762): Transcriptional regulator of aromatic amino acid biosynthesis.
